Fbxo15 (MGI:MGI:1354755)
GO-CAM causal activity model. Organism: Mus musculus.

Annotated activities:
- Fbxo15 has protein binding; input Cul1 [PMID 12665572]
- Fbxo15 has protein binding; input Skp1 [PMID 12665572]
Other statements:
- Fbxo15 (contributes to ubiquitin protein ligase activity) [PMID 12665572]
- Fbxo15 (part of SCF ubiquitin ligase complex) [PMID 12665572]